Reaction: eugenol:NADP+ oxidoreductase (coniferyl ester reducing)
KEGG reaction R09930

Equation:
Eugenol + Carboxylate + NADP+ <=> Coniferyl ester + NADPH + H+

Compounds:
  NADPH (C00005, C21H30N7O17P3)
  NADP+ (C00006, C21H29N7O17P3)
  Carboxylate (C00060, CO2R)
  H+ (C00080, H)
  Eugenol (C10453, C10H12O2)
  Coniferyl ester (C20224, C11H11O4R)

Substrate-product pairs:
  NADPH / NADP+ (RC00001)
  Carboxylate / Coniferyl ester (RC00020)
  Eugenol / Coniferyl ester (RC02844)

Enzymes:
  eugenol synthase (EC 1.1.1.318)

Comment:
  multi-step reaction
  intermediate (quinone methide)

Cross-references:
  RHEA: 32658
